Organism: Saccharomyces cerevisiae S288C
General function: regulation of lipid kinase activity
Specific function: The PI(3,5)P2 regulatory complex regulates both the synthesis and turnover of phosphatidylinositol 3,5-bisphosphate (PtdIns(3,5)P2). Regulates the synthesis of PtdIns(3,5)P2 by positive activation of FAB1 and by controlling FIG4 localization. Required for FIG4-mediated turnover of PtdIns(3,5)P2 after hyperosmotic shock. Essential for the control of trafficking of some proteins to the vacuole lumen via the multivesicular body (MVB), and for maintenance of vacuole size and acidity.

## Pathways
Inositol Metabolism (PW002498)

## Metabolites
Adenosine triphosphate; ADP; 1-phosphatidyl-1D-myo-inositol 4-phosphate; 1-phosphatidyl-1D-myo-inositol 4,5-biphosphate

## Gene Ontology
Function: positive regulation of kinase activity; protein transport; regulation of lipid kinase activity; identical protein binding; fungal-type vacuole membrane; phosphatidylinositol biosynthetic process; extrinsic component of vacuolar membrane; PAS complex; protein binding, bridging

Protein: Vacuole morphology and inheritance protein 14 (VAC14, YLR386W, UniProt Q06708); also called Swollen vacuole phenotype 2 protein